Schematic summary of the results obtained from the microarray analysis
Characteristic Markers of the WNT Signaling Pathways Are Differentially Expressed in Osteoarthritic Cartilage. A. Thorfve, et al. Cartilage. 2012 Jan;3(1):43-57. PMC4297187, Figure 2

Schematic summary of the results obtained from the microarray analysis. Genes in red boxes negatively regulate the WNT signaling pathway, whereas the green boxes indicate a positive regulation of the network. A “±” sign after the gene name refers to a positive (higher gene expression in OA cartilage) or negative (lower gene expression in OA cartilage) fold change (FC) in the microarray analysis.

Automatic matches of the figure's words to Homo sapiens gene names (unchecked): WIF1, DKK1, DKK3, SFRP1, SFRP4, FZD1, LRP5, LRP6, FZD7, VANGL1, PRICKLE2, DIXDC1, DVL2, SOX17, AXIN2, DAAM2, TAX1BP3, TLE4, FOSL1, CTBP2
